Compound: Luvangetin
KEGG compound C09273
Also called: 10-Methoxy-8,8-dimethyl-2H,8H-benzo[1,2-b:5,4-b']dipyran-2-one

Properties:
  Formula: C15H14O4
  Exact mass: 258.0892
  Mol weight: 258.27

Classification:
  Phytochemical compounds > Phenylpropanoids > Coumarins > Coumarins

Cross-references:
  CAS: 483-92-1
  PubChem: 11464
  KNApSAcK: C00002481
  NIKKAJI: J12.540G
